MNXR162525: 3 hydroxyacyl Coa dehydratase 3R 3 hydroxyphenylbutanoyl CoA

Reaction: 3 Hydroxyphenylbutanoyl CoA = 4 Phenyl but 2 enoyl CoA + H2O
Not balanced or not checked.
Compounds:
- 3 Hydroxyphenylbutanoyl CoA (MNXM1092452; biggM:R_3hpbcoa)
- 4 Phenyl but 2 enoyl CoA (MNXM1093698; biggM:pb2coa)
- H2O (WATER; mnx:WATER), H2O, charge 0, SMILES [H]O[H]

The same reaction in each source database:
- BiGG RECOAH17 (3 hydroxyacyl Coa dehydratase 3R 3 hydroxyphenylbutanoyl CoA): H2O H2O + 4 Phenyl but 2 enoyl CoA = 3 Hydroxyphenylbutanoyl CoA
